A lipid-related gene of Arabidopsis thaliana (LIPID MAPS Proteome Database).

Function: May be involved in the transport of sterols. {ECO:0000250}.
Similarity: Belongs to the OSBP family. {ECO:0000305}.
Similarity: Contains 1 PH domain. {ECO:0000255 PROSITE- ProRule:PRU00145}.
Tissue Specificity: Expressed in roots, leaves, stems and flowers. {ECO:0000269 PubMed:16897474}.
GO function: lipid binding (IEA)
GO process: lipid transport (IEA)
Domains: Oxysterol-binding protein; Pleckstrin homology domain; Pleckstrin homology-like domain

The entry described above is ORP2B, OSBP(oxysterol binding protein)-related protein 2B (Arabidopsis thaliana).